A Model for Circadian Rhythms in Drosophila Incorporating the Formation of a Complex between the PER and TIM Proteins (CellML model, repository biosimulations/biosimulations-physiome)

Publication: PMID 9486845

This model has been built with the differential expressions in Leloup's 1998 paper for a circadian cycle in the case of a light-dark (12:12 LD) cycle. The model is a 1.1 modification of the orignal 1.0 model; it uses imports that are reusable in defining equations in the model. This file reproduces the diagrams in figure 4D-F (taking into account light-induced TIM degration via an oscillating v_dT). The initial conditions (for M_P, M_T, C_N, C, P_0, P_1, P_2, T_0, T_1, T_2) have been set after allowing the model to run till steady state to replicate figure4D-F. Note the rescaling of the publication diagrams for figure4E and F. This file is known to run in OpenCell only.
Abstract: The authors present a model for circadian oscillations of the Period (PER) and Timeless (TIM) proteins in Drosophila. The model for the circadian clock is based on multiple phosphorylation of PER and TIM and on the negative feedback exerted by a nuclear PER-TIM complex on the transcription of the perand tim genes. Periodic behavior occurs in a large domain of parameter space in the form of limit cycle oscillations. These sustained oscillations occur in conditions corresponding to continuous darkness or to entrainment by light-dark cycles and are in good agreement with experimental observations on the temporal variations of PER and TIM and of per and tim mRNAs. Birhythmicity (coexistence of two periodic regimes) and aperiodic oscillations (chaos) occur in a restricted range of parameter values. The results are compared to the predictions of a model based on the sole regulation by PER. Both the formation of a complex between PER and TIM and protein phosphorylation are found to favor oscillatory behavior. Determining how the period depends on several key parameters allows us to test possible molecular explanations proposed for the altered period in the perl and pers mutants. The extended model further allows the construction of phase-response curves based on the light-induced triggering of TIM degradation. These curves, established as a function of both the duration and magnitude of the effect of a light pulse, match the phase-response curves obtained experimentally in the wild type and pers mutant of Drosophila.
A Model for Circadian Rhythms in Drosophila Incorporating the Formation of a Complex between the PER and TIM Proteins, Leloup JC, Goldbeter A, 1998, Journal of Biological Rhythms, 13, 70-87 PubMed ID: 9486845

Component nucleus
  values: v_sP = 0.8 nanomolar hour, v_mP = 0.8 nanomolar hour, K_IP = 1 nanomolar, K_mP = 0.2 nanomolar, v_sT = 1 nanomolar hour, v_mT = 0.7 nanomolar hour, K_IT = 1 nanomolar, K_mT = 0.2 nanomolar, n = 4, k_dN = 0.01 per hour, C_N = 1.203 nanomolar, M_Pinit = 0.09107 nanomolar, M_Tinit = 1.427 nanomolar
  d(C_N)/dtime = k_1 * C - k_2 * C_N - k_dN * C_N
Component cytosol
  values: k_1 = 1.2 per hour, k_2 = 0.2 per hour, k_3 = 1.2 per nanomolar hour, k_4 = 0.6 per hour, k_d = 0.01 per hour, k_dC = 0.01 per hour, C = 0.179 nanomolar
  d(C)/dtime = k_3 * P_2 * T_2 - k_4 * C - k_1 * C + k_2 * C_N - k_dC * C
Component PER
  values: V_1P = 8 nanomolar hour, V_2P = 1 nanomolar hour, V_3P = 8 nanomolar hour, V_4P = 1 nanomolar hour, K_1P = 2 nanomolar, K_2P = 2 nanomolar, K_3P = 2 nanomolar, K_4P = 2 nanomolar, K_dP = 0.2 nanomolar, v_dP = 2 nanomolar hour, k_sP = 0.9 per hour, P_0init = 0.02324 nanomolar, P_1init = 0.0221 nanomolar, P_2init = 0.01251 nanomolar
Component TIM
  values: V_1T = 8 nanomolar hour, V_2T = 1 nanomolar hour, V_3T = 8 nanomolar hour, V_4T = 1 nanomolar hour, K_1T = 2 nanomolar, K_2T = 2 nanomolar, K_3T = 2 nanomolar, K_4T = 2 nanomolar, K_dT = 0.2 nanomolar, k_sT = 0.9 per hour, T_0init = 0.542 nanomolar, T_1init = 0.8 nanomolar, T_2init = 4.733 nanomolar
Component LD_cycle
  values: PI = 3.14159, v_dT_dark = 2 nanomolar hour, v_dT_light = 4 nanomolar hour
  v_dT = {v_dT_dark if sin(PI * time / 12) <= 0; otherwise v_dT_light}